Investigating the Origins of Membrane Phospholipid Biosynthesis Genes Using Outgroup-Free Rooting
Investigating the Origins of Membrane Phospholipid Biosynthesis Genes Using Outgroup-Free Rooting. Gareth A Coleman, et al. Genome Biol Evol. 2019 Mar;11(3):883-898. PMC6431249, F1

—(a) The canonical ether/ester biosynthetic pathways in Archaea and Bacteria and how they relate to glycerol metabolism. Based on from . Archaeal pathways in blue and yellow (blue = heterotrophic Archaea and yellow = autotrophic Archaea), bacterial pathway in red. Hypothetical biosynthetic pathway, as suggested by , in dashed lines. (b) Composition of bacterial and archaeal phospholipids. In Archaea, glycerol-1-phosphate (G1P) is synthesized from dihydroxyacetone phosphate (DHAP) using the enzyme glycerol-1-phosphate dehydrogenase (G1PDH). The first and second isoprenoid chains (GGGPs) are added by geranylgeranylglyceryl phosphate synthase (GGGPS) and digeranylgeranylglyceryl phosphate synthase (DGGGPS), respectively. In Bacteria, glycerol-3-phosphate (G3P) is synthesized by glycerol-3-phosphate dehydrogenase (G3PDH) from DHAP. There are two forms of this enzyme, GpsA and GlpA/GlpD, encoded by the gps and glp genes, respectively. G3P may also be produced from glycerol by glycerol kinase (GlpK). In certain Bacteria, such as Gammaproteobacteria, the first fatty-acid chain is added by a version of glycerol-3-phosphate acyltransferase called PlsB. Other Bacteria, including most gram-positive bacteria, use a system which includes another glycerol-3-phosphate acyltransferase, PlsY, in conjunction with the enzyme PlsX (; ). The second fatty-acid chain is attached by 1-acylglycerol-3-phosphate O-acyltransferase (PlsC).
